MNXR119238: reaction in the MetaNetX namespace

Reaction: NADH + N(5)-phenyl-L-glutamine + H(+) + O2 = gamma-glutamylanilide diol + NAD(+)
Mass and charge balanced.
Compounds:
- NADH (MNXM10; chebi:57945), C21H27N7O14P2, charge -2, SMILES NC(=O)C1=CN([C@@H]2O[C@H](COP(=O)([O-])OP(=O)([O-])OC[C@H]3O[C@@H](N4C=NC5=C4N=CN=C5N)[C@H](O)[C@@H]3O)[C@@H](O)[C@H]2O)C=CC1
- N(5)-phenyl-L-glutamine (MNXM146152; chebi:78375), C11H14N2O3, charge 0, SMILES [NH3+][C@@H](CCC(=O)NC1=CC=CC=C1)C(=O)[O-]
- H(+) (MNXM1; mnx:PROTON), H, charge 1, SMILES [H+]
- O2 (MNXM735438; chebi:15379), O2, charge 0, SMILES O=O
- gamma-glutamylanilide diol (MNXM148250; metacycM:CPD-16454), C11H16N2O5, charge 0, SMILES [NH3+][C@@H](CCC(=O)NC1(O)C=CC=CC1O)C(=O)[O-]
- NAD(+) (MNXM8; chebi:57540), C21H26N7O14P2, charge -1, SMILES NC(=O)C1=CC=C[N+]([C@@H]2O[C@H](COP(=O)([O-])OP(=O)([O-])OC[C@H]3O[C@@H](N4C=NC5=C4N=CN=C5N)[C@H](O)[C@@H]3O)[C@@H](O)[C@H]2O)=C1
EC numbers: 1.14.12

The same reaction in each source database:
- MetaCyc RXN-15249: N5-phenyl-L-glutamine + dioxygen + NADH + H+ => gamma-glutamylanilide diol + NAD+
- ModelSEED rxn43699: NADH + O2 + H+ + N-glutamylanilide = NAD + N-glutamylanilide diol
